Mannosylglycerate Biosynthesis

ModelSEED biochemistry holds 4 reactions in this class.

Broader classes: Organic Solute Biosynthesis; Metabolic Regulator Biosynthesis

Pathways whose reactions all fall in this class (2):
- mannosylglycerate biosynthesis I (2 reactions)
- mannosylglycerate biosynthesis II (2 reactions)